Cromolyn Sodium
Rattus norvegicus, Comparative Toxicogenomics Database, MeSH D004205

Cromolyn Sodium results in decreased activity of protein:
- Adora3 (PMID 15641640)

Cromolyn Sodium results in increased expression of mRNA:
- Mmp2 (PMID 14577597)

Interactions in context:
- [adefovir co-treated with Probenecid co-treated with Cromolyn Sodium] affects the expression of ABCC4 protein (PMID 35114312)
- Cromolyn Sodium inhibits the reaction [Purines analog results in decreased expression of ABCG2 protein] (PMID 36464070)
- Cromolyn Sodium inhibits the reaction [[adefovir co-treated with Probenecid] results in increased expression of ACTA2 protein] (PMID 35114312)
- Cromolyn Sodium inhibits the reaction [[Probenecid co-treated with adefovir] results in increased expression of AGT protein] (PMID 35114312)
- Cromolyn Sodium inhibits the reaction [Purines analog results in increased secretion of AGT protein] (PMID 36464070)
- [Cromolyn Sodium co-treated with Chitosan] inhibits the reaction [Dimethylhydrazines results in increased expression of AKT1 protein] (PMID 28732690)
- [Cromolyn Sodium co-treated with Chitosan] inhibits the reaction [Dimethylhydrazines results in increased expression of BCL2 protein] (PMID 28732690)
- Cromolyn Sodium inhibits the reaction [Paclitaxel results in increased expression of CALCA protein] (PMID 15033348)
- Cromolyn Sodium inhibits the reaction [[adefovir co-treated with Probenecid] results in increased expression of CST3 protein] (PMID 35114312)
- [Cromolyn Sodium co-treated with Chitosan] inhibits the reaction [Dimethylhydrazines results in increased expression of CTNNB1 protein] (PMID 28732690)
- Cromolyn Sodium binds to and results in increased activity of GPR35 protein (PMID 20919992, 22967846)
- Cromolyn Sodium inhibits the reaction [Purines analog results in decreased expression of GPX1 protein] (PMID 36464070)
- [Cromolyn Sodium co-treated with Chitosan] inhibits the reaction [Dimethylhydrazines results in increased expression of GSK3B protein] (PMID 28732690)
- [Cromolyn Sodium co-treated with Chitosan] inhibits the reaction [Dimethylhydrazines results in increased expression of MAPK3 protein] (PMID 28732690)
- Cromolyn Sodium inhibits the reaction [Norepinephrine results in increased expression of MMP2 mRNA] (PMID 14577597)
- Cromolyn Sodium inhibits the reaction [Purines analog results in decreased expression of MRP4 protein] (PMID 36464070)
- Cromolyn Sodium inhibits the reaction [POMC results in increased secretion of Corticosterone] (PMID 1659878)
- [Cromolyn Sodium co-treated with Chitosan] inhibits the reaction [Dimethylhydrazines results in increased expression of RELA protein] (PMID 28732690)
- Cromolyn Sodium inhibits the reaction [Purines analog results in increased secretion of REN protein] (PMID 36464070)
- [Cromolyn Sodium co-treated with Chitosan] inhibits the reaction [Dimethylhydrazines results in increased expression of S100P protein] (PMID 28732690)
- Cromolyn Sodium inhibits the reaction [Purines analog results in decreased expression of SLC22A12 protein] (PMID 36464070)
- [adefovir co-treated with Probenecid co-treated with Cromolyn Sodium] affects the expression of SLC22A6 protein (PMID 35114312)
- Cromolyn Sodium inhibits the reaction [Purines analog results in decreased expression of SLC22A6 protein] (PMID 36464070)
- [adefovir co-treated with Probenecid co-treated with Cromolyn Sodium] results in increased expression of SLC22A8 protein (PMID 35114312)
- Cromolyn Sodium inhibits the reaction [[adefovir co-treated with Probenecid] results in decreased expression of SLC22A8 protein] (PMID 35114312)
- Cromolyn Sodium inhibits the reaction [Purines analog results in decreased expression of SLC22A8 protein] (PMID 36464070)
- Cromolyn Sodium inhibits the reaction [Purines analog results in decreased expression of SOD1 protein] (PMID 36464070)
- Cromolyn Sodium inhibits the reaction [Paclitaxel results in increased expression of TAC1 protein] (PMID 15033348)
- Cromolyn Sodium inhibits the reaction [[adefovir co-treated with Probenecid] results in increased expression of TGFB1 protein] (PMID 35114312)

Effects on cell and tissue processes:
- [Cromolyn Sodium co-treated with adefovir co-treated with Probenecid] affects creatinine metabolic process, in Serum (PMID 35114312)
- [[Cromolyn Sodium co-treated with adefovir co-treated with Probenecid] affects creatinine metabolic process] which results in decreased abundance of Creatinine, in Serum (PMID 35114312)
- Cromolyn Sodium inhibits the reaction [[[adefovir co-treated with Probenecid] affects creatinine metabolic process] which results in increased abundance of Creatinine], in Serum (PMID 35114312)
- Cromolyn Sodium inhibits the reaction [Antigens results in increased histamine secretion mediated by immunoglobulin], in Mast Cells (PMID 2441100)
- Cromolyn Sodium inhibits the reaction [p-Methoxy-N-methylphenethylamine results in increased histamine secretion mediated by immunoglobulin], in Mast Cells (PMID 9597688)
- Cromolyn Sodium results in decreased histamine secretion mediated by immunoglobulin, in Peritoneum, Mast Cells (PMID 2448357)
- Cromolyn Sodium inhibits the reaction [[Probenecid co-treated with adefovir] affects mast cell homeostasis], in Kidney (PMID 35114312)
- Cromolyn Sodium inhibits the reaction [Purines analog results in increased mast cell migration], in Kidney (PMID 36464070)
- Cromolyn Sodium inhibits the reaction [Purines analog results in increased membrane lipid catabolic process], in Kidney (PMID 36464070)
- Cromolyn Sodium inhibits the reaction [Methionine results in increased response to oxidative stress], in Heart (PMID 18520950)
